Organism: Shewanella sp. (strain W3-18-1)

Sub-pathway: lipid IV(A) from (3R)-3-hydroxytetradecanoyl-[acyl-carrier-protein] and UDP-N-acetyl-alpha-D-glucosamine
Step 2 of 6: UDP-3-O-acyl-N-acetylglucosamine deacetylase, gene lpxC (Sputw3181_0395), UniProt A1RF01, EC 3.5.1.108
  a UDP-3-O-[(3R)-3-hydroxyacyl]-N-acetyl-alpha-D-glucosamine + H2O = a UDP-3-O-[(3R)-3-hydroxyacyl]-alpha-D-glucosamine + acetate [RHEA:67816]
  Cofactors: Zn(2+)
  Function: Catalyzes the hydrolysis of UDP-3-O-myristoyl-N-acetylglucosamine to form UDP-3-O-myristoylglucosamine and acetate, the committed step in lipid A biosynthesis.
  Evidence for the pathway: by sequence model
Step 4 of 6: UDP-2,3-diacylglucosamine hydrolase, gene lpxH (Sputw3181_2616), UniProt A1RL94, EC 3.6.1.54
  UDP-2-N,3-O-bis[(3R)-3-hydroxytetradecanoyl]-alpha-D-glucosamine + H2O = 2-N,3-O-bis[(3R)-3-hydroxytetradecanoyl]-alpha-D-glucosaminyl 1-phosphate + UMP + 2 H(+) [RHEA:25213]
  Cofactors: Mn(2+)
  Location: Cell inner membrane; Peripheral membrane protein; Cytoplasmic side
  Evidence for the pathway: by sequence model
Step 6 of 6: Tetraacyldisaccharide 4'-kinase, gene lpxK (Sputw3181_2541), UniProt A1RL20, EC 2.7.1.130
  a lipid A disaccharide + ATP = a lipid IVA + ADP + H(+) [RHEA:67840]
  Evidence for the pathway: by sequence model

Pathway: lipid IV(A) biosynthesis (glycolipid biosynthesis) in Shewanella sp. (strain W3-18-1).
